A biochemical reaction

Equation
Prephytoene diphosphate + NADPH + H+ <=> Lycopaoctaene + Diphosphate + NADP+

Compounds
* NADPH (C00005, C21H30N7O17P3)
* NADP+ (C00006, C21H29N7O17P3)
* Diphosphate (C00013, H4P2O7)
* H+ (C00080, H)
* Prephytoene diphosphate (C03427, C40H68O7P2)
* Lycopaoctaene (C22055, C40H66)

Substrate-product pairs
* Prephytoene diphosphate / Lycopaoctaene (RC00796)

This reaction is lycopaoctaene:NADP+ oxidoreductase.
KEGG reaction R12280
Also called: geranylgeranyl-diphosphate:geranylgeranyl diphosphate geranylgeranyltransferase (reducing, lycopaoctaene-forming)

Enzymes
* lycopaoctaene synthase (EC 2.5.1.148)

Orthologs
* lycopaoctaene synthase (LOS, K23152)

Comment
* a part of multi-step reaction (see R12281, R02065+R12280)
